transcription factor RLM1
KEGG ortholog K09265
Symbol: RLM1

## Pathways
MAPK signaling pathway - yeast (map04011)

## Functional classification
KEGG Orthology (KO) > Brite Hierarchies > Protein families: genetic information processing > Transcription factors
Transcription factors > Eukaryotic type > beta-Scaffold factors with minor groove contacts > MADS-box regulators of differentiation, Yeast regulators

## Genes in model organisms
Saccharomyces cerevisiae (budding yeast): RLM1

## Cross-references
COG: COG5068

## References
Watanabe Y et al. Characterization of a serum response factor-like protein in Saccharomyces cerevisiae, Rlm1, which has transcriptional activity regulated by the Mpk1 (Slt2) mitogen-activated protein kinase pathway. Mol Cell Biol 17:2615-23 (1997) PMID:9111331
